TNKS2
Organism: Homo sapiens
Identifier: Q9H2K2
Protein name: Poly [ADP-ribose] polymerase tankyrase-2

Regulation collected from pathway and interaction resources:
RNF146 (E3 ubiquitin-protein ligase RNF146) inhibits TNKS2 [ACSN, SIGNOR; PMID 19759537, 21478859, 21799911, 22274711]
FOXP3 (Forkhead box protein P3) regulates transcription of TNKS2 [HTRIdb; PMID 20554955]
hsa-miR-490 targets the mRNA of TNKS2 [miRTarBase; PMID 27506313, 31858324]
Binding partners, no direction known: ARPIN [DIP, HINT, IntAct; PMID 26774128]; BABAM1 [ELM, HINT, IntAct, LMPID, Lit-BM-17; PMID 22153077, 33961781, 26186194]; BCR/ABL fusion [ELM, LMPID; PMID 22153077]; DISC1 [ELM, IntAct, LMPID; PMID 22153077, 31413325]; FAT4 [ELM, LMPID; PMID 22153077]; FNBP1 [ELM, LMPID; PMID 14596906, 22153077]; GRB14 [HPRD, Lit-BM-17; PMID 11278563]; HIF1AN [HINT, InnateDB, IntAct, Lit-BM-17; PMID 21251231, 26972000, 33961781, 34759269, 24145445]; HOXB2 [HINT, IntAct; PMID 12080061, 35016035, 22153077]; LNPEP [ELM, HINT, HPRD, IntAct, LMPID, Lit-BM-17; PMID 12080061, 22153077, 10988299, 11802774]; MCL1 [ELM, HINT, LMPID; PMID 22153077]; NUMA1 [ELM, IntAct, LMPID; PMID 12080061, 22153077]; RAD54L [ELM, LMPID, Lit-BM-17; PMID 22153077]; SH3BP2 [BioGRID, ELM, HINT, IntAct, LMPID, Lit-BM-17; PMID 22153077, 22153076]; STRN [ELM, LMPID, Lit-BM-17; PMID 22153077]; TNKS1BP1 [ELM, HINT, HPRD, IntAct, LMPID, Lit-BM-17; PMID 12080061, 11854288, 22153077]

Intercellular roles and location: intracellular, receptor